Text mining of the figure suggests these Homo sapiens genes: VWCE, MT-TA, GCN1, RHEB, ATF4

Caption: The mechanism of amino acid signal sensing in PCa. PCa cells transport amino acids through various membrane transporters such as LAT1, LAT3 and ASCT2. Leucine, glutamine and arginine can regulate the mTORC1 signalling pathway via distinct mechanisms. Amino acid deprivation or the reduced activity of ARSs can stimulate GCN2, leading to the phosphorylation of eIF2α (eukaryotic translation initiation factor 2α) and the subsequent upregulation of ATF4 (Activating Transcription Factor 4) expression
Paper: Cellular Signaling of Amino Acid Metabolism in Prostate Cancer. Ping Yao, et al. Int J Mol Sci. 2025 Jan;26(2). PMC11765784, F2
Pathway figure: Mechanism of amino acid signal sensing in PCa
